UDP-N-acetylmuramoyl-L-alanine---L-glutamate ligase (ADP-forming)
KEGG reaction R12272

[Equation]
ATP + UDP-N-acetylmuramoyl-L-alanine + L-Glutamate <=> ADP + Orthophosphate + UDP-N-acetyl-alpha-D-muramoyl-L-alanyl-L-glutamate

[Compounds]
ATP (C00002, C10H16N5O13P3)
ADP (C00008, C10H15N5O10P2)
Orthophosphate (C00009, H3PO4)
L-Glutamate (C00025, C5H9NO4)
UDP-N-acetylmuramoyl-L-alanine (C01212, C23H36N4O20P2)
UDP-N-acetyl-alpha-D-muramoyl-L-alanyl-L-glutamate (C22053, C28H43N5O23P2)

[Substrate-product pairs]
L-Glutamate / UDP-N-acetyl-alpha-D-muramoyl-L-alanyl-L-glutamate (RC00064)
UDP-N-acetylmuramoyl-L-alanine / UDP-N-acetyl-alpha-D-muramoyl-L-alanyl-L-glutamate (RC00141)

[Pathways]
Peptidoglycan biosynthesis (map00550)
Metabolic pathways (map01100)

[Enzymes]
UDP-N-acetylmuramoyl-L-alanine---L-glutamate ligase (EC 6.3.2.53)

[Orthologs]
UDP-N-acetylmuramoyl-L-alanine---L-glutamate ligase (murD2, K23169)
